Organism: Homo sapiens
Source: CellChatDB, pathway

Members (3):
- GUCA2A, GUCA2B, GUCY2C

Category: GUCA